MNXR155096: Phosphatidylinositol synthase(plasmodium,C18:0,C18:1)

Reaction: CDP diacylglycerol(plasmodium,C18:0,C18:1) + myo-inositol = Phosphatidyl inositol(plasmodium,C18:0,C18:1) + CMP
Not balanced or not checked.

The same reaction in each source database:
- BiGG CDIPTr_18_0_18_4 (Phosphatidylinositol synthase(plasmodium,C18:0,C18:1)): CMP C9H12N3O8P + H+ + Phosphatidyl inositol(plasmodium,C18:0,C18:1) = Myo-Inositol + CDP diacylglycerol(plasmodium,C18:0,C18:1)
